L10_leader regulon
Clostridium acetobutylicum ATCC 824, RegPrecise 3

Biological process: Ribosome biogenesis
Regulator family: RF00557
Regulog: L10_leader - Clostridiaceae
Regulator type: RNA regulatory element
Size: 2 genes in 1 operons
Method: comparative genomics reconstruction; positions are relative to the first gene's start codon

Regulated operons:
- rplJ-rplL. Element: TATTAAATATGTAAA... at -168 (score 59.8). Genes: rplJ (CAC3146): LSU ribosomal protein L10p (P0); rplL (CAC3145): LSU ribosomal protein L7/L12 (P1/P2).
